References for The Pore-forming Trialysin (Trialysin) Family (TC 1.C.86)

Martins, R.M., R. Amino, K.R. Daghastanli, I.M. Cuccovia, M.A. Juliano, and S. Schenkman (2008). A short proregion of trialysin, a pore-forming protein of Triatoma infestans salivary glands, controls activity by folding the N-terminal lytic motif. FEBS J 275: 994-1002.